3-hydroxypregn-4-en-20-one
Homo sapiens, Comparative Toxicogenomics Database, MeSH C052610

3-hydroxypregn-4-en-20-one results in increased expression of mRNA:
- BAX, CDKN1A (PMID 19931389)

3-hydroxypregn-4-en-20-one results in decreased expression of mRNA:
- BCL2 (PMID 19931389)

Interactions in context:
- AKR1C3 protein results in increased chemical synthesis of 3-hydroxypregn-4-en-20-one (PMID 25463305)
- 3-hydroxypregn-4-en-20-one inhibits the reaction [5-alpha-Dihydroprogesterone results in increased expression of BCL2 mRNA] (PMID 19931389)
